Automatic matches of the figure's words to Homo sapiens gene names (unchecked): ABCC2, SLC31A1, ABCB1, ABCG2, NQO1, ATP7A, MPO, ATP7B, GSTP1, RAD23B, TP53, ERCC5, XPC, XPA, CCND1, CCNH, ERCC6, ERCC1, MDM2, RRM1, ERCC4

Caption: Platinum drug action pathway.
Paper: Pharmacogenomics of platinum-based chemotherapy in NSCLC. Michelle AT Hildebrandt, et al. Expert Opin Drug Metab Toxicol. ;5(7):745-755. PMC3417337, F1
Pathway figure: Platinum drug action pathway
